Modification of proteins by adenylylation and ADP-ribosylation

Organism: Plasmodium falciparum 3D7
Source: Malaria Parasite Metabolic Pathways (MPMP)

Roles in the map and the genes that fill them:
- acyl-CoA synthetase (EC 6.2.1.3): PF3D7_0215000; PF3D7_0215300; PF3D7_0301000; PF3D7_0401900; PF3D7_0525100; PF3D7_0619500; PF3D7_0731600; PF3D7_1238800; PF3D7_1253400; PF3D7_1372400; PF3D7_1477900 (acyl-CoA synthetase, pseudogene); PF3D7_1479000
- DNA ligase I (EC 6.5.1.1): PF3D7_1304100
- histidine triad nucleotide-binding protein 1: PF3D7_0817500
- histidine triad protein (EC 3.6.1.29): PF3D7_1436900 (histidine triad protein, putative)
- Ras family GTPases (EC 3.6.5.2): PF3D7_0616700 (ras GTPAse, putative)
- tRNA aminoacyl synthetases Class I (EC 6.1.1.9): PF3D7_0311200 (valine--tRNA ligase, putative); PF3D7_1461900 (valine--tRNA ligase, putative)
- tRNA aminoacyl synthetases Class I (EC 6.1.1.4): PF3D7_0622800 (leucine--tRNA ligase, putative); PF3D7_0828200 (leucine--tRNA ligase, putative)
- tRNA aminoacyl synthetases Class I (EC 6.1.1.1): PF3D7_0807900 (tyrosine--tRNA ligase); PF3D7_1117500 (tyrosine--tRNA ligase)
- tRNA aminoacyl synthetases Class I (EC 6.1.1.19): PF3D7_0913900 (arginine--tRNA ligase, putative); PF3D7_1218600 (arginine-tRNA ligase; arginyl-tRNA synthetase)
- tRNA aminoacyl synthetases Class I (EC 6.1.1.10): PF3D7_1005000 (methionine--tRNA ligase, putative); PF3D7_1034900 (methionine--tRNA ligase)
- tRNA aminoacyl synthetases Class I (EC 6.1.1.16): PF3D7_1015200 (cysteine--tRNA ligase, putative)
- tRNA aminoacyl synthetases Class I (EC 6.1.1.5): PF3D7_1225100 (isoleucine--tRNA ligase, putative); PF3D7_1332900 (isoleucine--tRNA ligase, putative)
- tRNA aminoacyl synthetases Class I (EC 6.1.1.2): PF3D7_1251700 (tryptophanyl-tRNA synthetase, putative tryptophan--tRNA ligase, putative); PF3D7_1336900 (tryptophanyl-tRNA synthetase tryptophan--tRNA ligase)
- tRNA aminoacyl synthetases Class I (EC 6.1.1.18): PF3D7_1331700 (glutamine--tRNA ligase, putative)
- tRNA aminoacyl synthetases Class I (EC 6.1.1.17): PF3D7_1349200 (glutamate--tRNA ligase, putative); PF3D7_1357200 (glutamate--tRNA ligase)
- tRNA aminoacyl synthetases Class I (EC 6.1.1.6): PF3D7_1350100 (lysine--tRNA ligase); PF3D7_1416800 (lysine--tRNA ligase, putative)
- tRNA aminoacyl synthetases Class II (EC 6.1.1.12): PF3D7_0102900 (aspartate--tRNA ligase); PF3D7_0514300 (aspartate--tRNA ligase, putative)
- tRNA aminoacyl synthetases Class II (EC 6.1.1.20): PF3D7_0109800 (phenylalanyl-tRNA synthetase alpha subunit); PF3D7_0603700 (phenylalanine--tRNA ligase); PF3D7_1104000 (phenylalanine--tRNA ligase beta subunit); PF3D7_1232000 (phenylalanine--tRNA ligase)
- tRNA aminoacyl synthetases Class II (EC 6.1.1.22): PF3D7_0211800 (asparagine--tRNA ligase); PF3D7_0509600 (asparagine--tRNA ligase)
- tRNA aminoacyl synthetases Class II (EC 6.3.5.7): PF3D7_0416100 (glutamyl-tRNA(Gln) amidotransferase subunit A); PF3D7_0628800 (glutamyl-tRNA(Gln) amidotransferase subunit B, putative)
- tRNA aminoacyl synthetases Class II (EC 6.1.1.11): PF3D7_0717700 (serine--tRNA ligase, putative); PF3D7_1216000 (serine--tRNA ligase, putative)
- tRNA aminoacyl synthetases Class II (EC 6.1.1.15): PF3D7_0925300 (proline--tRNA ligase, putative); PF3D7_1213800 (prolyl-tRNA synthetase proline--tRNA ligase)
- tRNA aminoacyl synthetases Class II (EC 6.1.1.21): PF3D7_0934000 (histidine--tRNA ligase, putative); PF3D7_1445100 (histidine--tRNA ligase, putative)
- tRNA aminoacyl synthetases Class II (EC 6.1.1.3): PF3D7_1126000 (threonine--tRNA ligase)
- tRNA aminoacyl synthetases Class II (EC 2.1.2.9): PF3D7_1313200 (methionyl-tRNA formyltransferase, putative)
- tRNA aminoacyl synthetases Class II (EC 6.1.1.7): PF3D7_1367700 (alanine--tRNA ligase)
- tRNA aminoacyl synthetases Class II (EC 6.1.1.14): PF3D7_1420400 (glycine--tRNA ligase)

Category: Biochemistry > Post-translational - Single amino acid modification
